MNXR110809: R07101

Reaction: trichloroacetaldehyde (MNXM5313) + H2O (WATER) = chloral hydrate (MNXM5666)
Mass and charge balanced.
Compounds:
- trichloroacetaldehyde (MNXM5313; chebi:48814), C2HCl3O, charge 0, SMILES O=CC(Cl)(Cl)Cl
- H2O (WATER; mnx:WATER), H2O, charge 0, SMILES [H]O[H]
- chloral hydrate (MNXM5666; chebi:28142), C2H3Cl3O2, charge 0, SMILES OC(O)C(Cl)(Cl)Cl

The same reaction in each source database:
- KEGG R07101: Chloral + H2O <=> Chloral hydrate
- ModelSEED rxn04904 (R07101): H2O + Chloral = Chloral hydrate
- VMH HMR_7034: Water + Chloral => Chloral Hydrate
